A compound

Properties
* Formula: C7H9NO6S
* Exact mass: 235.0151
* Mol weight: 235.22

Classification
* Prodrugs [br08324.html]

This compound is LY404039.
KEGG compound C21577
Also called: (1R,4S,5S,6S)-4-Amino-2-thiabicyclo[3.1.0]hexane-4,6-dicarboxylic acid 2,2-dioxide

Cross-references
* CAS: 635318-11-5
* PubChem: 340076558
